# hsa-miR-4769-5p

Organism: Homo sapiens
Source: miRTarBase
Content: experimentally tested microRNA to target interactions; genes are those of the organism named

Weak evidence from HITS-CLIP, PMID 19536157 (3):
- ABI2 (abl interactor 2)
- H2BC26 (H2B clustered histone 26)
- RPS6KA1 (ribosomal protein S6 kinase A1)

Weak evidence from HITS-CLIP, PMID 23313552 (2):
METTL21A ZMIZ1

Weak evidence from HITS-CLIP, PMID 23824327 (14):
- ARHGAP18 (Rho GTPase activating protein 18)
- ATP1B4 (ATPase Na+/K+ transporting family member beta 4)
- CCDC149 (coiled-coil domain containing 149)
- CRTAP (cartilage associated protein)
- EGFLAM (EGF like, fibronectin type III and laminin G domains)
- ING1 (inhibitor of growth family member 1)
- LDHA (lactate dehydrogenase A)
- LONRF2 (LON peptidase N-terminal domain and ring finger 2)
- NRG2 (neuregulin 2)
- RABGEF1 (RAB guanine nucleotide exchange factor 1)
- RRP36 (ribosomal RNA processing 36)
- SP110 (SP110 nuclear body protein)
- STK4 (serine/threonine kinase 4)
- TMEM50A (transmembrane protein 50A)

Weak evidence from HITS-CLIP, PMID 28735896 (2):
AMFR LAD1

Weak evidence from PAR-CLIP, PMID 20371350 (4):
TCHHL1, DNAJC24, POLDIP2, POLQ

Weak evidence from PAR-CLIP, PMID 21572407 (4):
- RAB10 (RAB10, member RAS oncogene family)
- ZNF460 (zinc finger protein 460)
- EXT1 (exostosin glycosyltransferase 1)
- VMA21 (vacuolar ATPase assembly factor VMA21)

Weak evidence from PAR-CLIP, PMID 22012620 (4):
RAB32, MCFD2, TAFA3, PPP1R10

Weak evidence from PAR-CLIP, PMID 22100165 (1):
- RPL12 (ribosomal protein L12)

Weak evidence from PAR-CLIP, PMID 23446348 (8):
WEE1 GLRX PPP1R15B NLRP9 GLUL ZNF703 SLC2A3 ZNF207

Weak evidence from PAR-CLIP, PMID 23592263 (19):
C19orf53, SLC25A28, CDC5L, FZD7, PRICKLE1, DCAF8, BRPF1, TM6SF2, WNK2, ZNF473, ACADSB, PTP4A1, HES7, COLGALT1, MRPS27, PMP22, HIC2, NEGR1, CEP120

Weak evidence from PAR-CLIP, PMID 24398324 (1):
- E2F6 (E2F transcription factor 6)

Weak evidence from PAR-CLIP, PMID 26701625 (14):
- ASB6 (ankyrin repeat and SOCS box containing 6)
- CAMTA2 (calmodulin binding transcription activator 2)
- CDKN1A (cyclin dependent kinase inhibitor 1A)
- HNRNPU (heterogeneous nuclear ribonucleoprotein U)
- IFITM3 (interferon induced transmembrane protein 3)
- KLHDC10 (kelch domain containing 10)
- LMNB2 (lamin B2)
- NAB2 (NGFI-A binding protein 2)
- NRGN (neurogranin)
- PISD (phosphatidylserine decarboxylase)
- SEC24C (SEC24 homolog C, COPII component)
- SUSD6 (sushi domain containing 6)
- TULP3 (TUB like protein 3)
- YWHAZ (tyrosine 3-monooxygenase/tryptophan 5-monooxygenase activation protein zeta)

Weak evidence from PAR-CLIP, PMID 27292025 (4):
FUT1, CLASP1, ATP5F1A, PRR5-ARHGAP8
